Caption: SARS-CoV-2 replication cycle and promising drugs or small molecule compounds to inhibit viral infection. The S protein of SARS-CoV-2 is cleaved on the cell surface by TMPRSS2 into S1 and S2. Subsequently, RBD of S1 binds ACE2 and leads to the fusion of viral membrane and plasma membranes, releasing viral genetic material into the cytoplasm, where RNA transcription and replication are performed (pathway 1, brown line). The new viral RNA is transported to the endoplasmic reticulum and Golgi to be assembled with structural proteins and bud into vesicles. The vesicles are then transported to the cell surface and released. SARS-CoV-2 binds to ACE2 and forms an endosome by endocytosis (pathway 2, blue line). The viral S protein is then cleaved by cathepsin L. The low PH in the endosome induces the fusion of the viral envelope with the endosome membrane, thereby releasing the viral genetic material. In this paper, the therapeutic targets for SARS-CoV-2 mainly include: 1) viral attachment (S protein, ACE2 and ACE2/S protein-protein interaction); 2) S protein cleavage (TMPRSS2, cathepsin L); 3) viral entry (endocytosis).
Paper: Potential therapeutic approaches for the early entry of SARS-CoV-2 by interrupting the interaction between the spike protein on SARS-CoV-2 and angiotensin-converting enzyme 2 (ACE2). Yusen Xiang, et al. Biochem Pharmacol. 2021 Oct;192:114724-114724. PMC8349388, F2
Pathway figure: Therapeutic approaches for the early entry of SARS-CoV-2 by interrupting the interaction between the spike protein on SARS-CoV-2 and angiotensin-converting enzyme 2 (ACE2)
